Farnesyl diphosphate biosynthesis in Schizosaccharomyces pombe (strain 972 / ATCC 24843) (Fission yeast)

Class: Isoprenoid biosynthesis

Sub-pathway: farnesyl diphosphate from geranyl diphosphate and isopentenyl diphosphate
Step 1 of 1: Farnesyl pyrophosphate synthase, gene fps1, UniProt O14230, EC 2.5.1.10, 2.5.1.1
  isopentenyl diphosphate + dimethylallyl diphosphate => (2E)-geranyl diphosphate + diphosphate [RHEA:22408] PMID:17596513
  isopentenyl diphosphate + (2E)-geranyl diphosphate => (2E,6E)-farnesyl diphosphate + diphosphate [RHEA:19361] PMID:17596513
  Cofactors: Mg(2+)
  Location: Cytoplasm. Nucleus
  Function: Farnesyl pyrophosphate synthase; part of the second module of ergosterol biosynthesis pathway that includes the middle steps of the pathway (PubMed:17596513). Fps1 catalyzes the sequential condensation of isopentenyl pyrophosphate with dimethylallyl pyrophosphate, and then with the resultant geranylpyrophosphate to the ultimate product farnesyl pyrophosphate (PubMed:17596513). The second module is carried out in the vacuole and involves the formation of farnesyl diphosphate, which is also an important intermediate in the biosynthesis of ubiquinone, dolichol, heme and prenylated proteins. Activity by the mevalonate kinase erg12 first converts mevalonate into 5-phosphomevalonate. 5-phosphomevalonate is then further converted to 5-diphosphomevalonate by the phosphomevalonate kinase erg8. The diphosphomevalonate decarboxylase mvd1 then produces isopentenyl diphosphate. The isopentenyl-diphosphate delta-isomerase idi1 then catalyzes the 1,3-allylic rearrangement of the homoallylic substrate isopentenyl (IPP) to its highly electrophilic allylic isomer, dimethylallyl diphosphate (DMAPP). Finally the farnesyl diphosphate synthase fps1 catalyzes the sequential condensation of isopentenyl pyrophosphate with dimethylallyl pyrophosphate, and then with the resultant geranylpyrophosphate to the ultimate product farnesyl pyrophosphate (Probable).
  Evidence for the pathway: curator inference (PMID:17596513)
Step 1 of 1: Geranylgeranyl pyrophosphate synthase, gene spo9, UniProt O59703, EC 2.5.1.-, 2.5.1.1, 2.5.1.29, 2.5.1.10
  isopentenyl diphosphate + dimethylallyl diphosphate = (2E)-geranyl diphosphate + diphosphate [RHEA:22408]
  isopentenyl diphosphate + (2E)-geranyl diphosphate = (2E,6E)-farnesyl diphosphate + diphosphate [RHEA:19361]
  isopentenyl diphosphate + (2E,6E)-farnesyl diphosphate = (2E,6E,10E)-geranylgeranyl diphosphate + diphosphate [RHEA:17653]
  Cofactors: Mg(2+)
  Location: Cytoplasm. Nucleus
  Function: Catalyzes the trans-addition of the 3 molecules of IPP onto DMAPP to form geranylgeranyl pyrophosphate. Required for the membrane attachment of ypt7 and rhb1. May be involved in vesicle trafficking and protein sorting. Required for forespore membrane formation.
